Candidate Homo sapiens genes, from OCR of the figure and alias matching: CD38, SOD2, AR, CTNNB1, BID, MTOR, TCF4, C5, AFP, LPO, FAS

Caption: A) Schematic outline of mitochondrial and metabolic pathways connected to the PPP in hepatocytes. The PPP regulates the Δψm by providing i) NADPH that serves as a reducing equivalent for the activity of catalase and nitric oxide synthase (NOS) and for GSH regeneration from its oxidized form GSSG and ii) R5P for biosynthesis of nucleotides. Mitochondrial electron transport chain activity is reversibly inhibited by NO at complex IV/cytochrome c oxidase and irreversibly inhibited via S-nitrosylation of complex I in a state of GSH depletion . Blocked electron transport leads to the transfer of electron to molecular oxygen (O2−) and the formation of reactive oxygen intermediates (ROI). Mitochondrial ROI production is neutralized through the activities of superoxide dismutase 2 (SOD2) and catalase at the expense of NADPH. Glucose is taken up by hepatocytes through the transporter GLUT1 and enters glycolysis or the PPP as G6P. The PPP and glycolysis are also connected via the common substrate GA3P. The glycolysis product pyruvate is converted to acetyl-CoA and thus enters the tricarboxylic acid cycle (TCA) in mitochondria. The mammalian target of rapamycin (mTOR) senses Δψm and ATP depletion and controls cellular metabolism via protein translation and authophagy . TAL-deficient hepatocytes have reduced mitochondrial mass. Mitochondrial homeostasis is maintained through a balance between de novo biogenesis elicited by NO and mitochondrial autophagy or mitophagy regulated by mTOR. B) Metabolic and genetic checkpoints of progressive liver disease leading from nonalcoholic fatty liver disease (NAFLD) to non-alcoholic steatohepatitis (NASH), cirrhosis, and hepatocellular carcinoma (HCC) in TAL deficiency. Hepatocytes of TAL-deficient mice exhibit increased susceptibility to APAP-induced necrosis and resistance to Fas apoptosis. Life-long supplementation of N-acetylcysteine (NAC) increases GSH levels, normalizes NADPH, blockes APAP susceptibility and restores Fas apoptosis, phosphorylation of β-catenin, and activation of c-jun and prevents the development of NASH, cirrhosis and HCC . However, NAC does not prevent NAFLD which may be attributed to stimulation of lipogenesis by X5P .
Paper: OXIDATIVE STRESS, INFLAMMATION AND CARCINOGENESIS ARE CONTROLLED THROUGH THE PENTOSE PHOSPHATE PATHWAY BY TRANSALDOLASE. Andras Perl, et al. Trends Mol Med. ;17(7):395-403. PMC3116035, F3
Pathway figure: A) Schematic outline of mitochondrial and metabolic pathways connected to the PPP in hepatocytes
